2-(2'-Methylthio)ethylmalate (cpd17400) in ModelSEED biochemistry

formula C7H10O5S, charge -2; SMILES CSCCC(O)(CC(=O)[O-])C(=O)[O-]; InChIKey FZNWJRXTACKOPU-UHFFFAOYSA-L

Synonyms: 2-(2'-Methylthio)ethylmalic acid; 2-(2'-methylthio)ethylmalic-acid; 2-(2-methylsulfanyl)ethylmalate; 2-[(2'-methylsulfanyl)ethyl]malate; 2-[(2'-methylthio)ethyl]malate; 2-[(2'-methylthio)ethyl]malic-acid; 2-hydroxy-2-[2-(methylsulfanyl)ethyl]butanedioate; 2-hydroxy-2-[2-(methylsulfanyl)ethyl]succinate

KEGG C17210; MetaCyc 2-2-METHYLTHIOETHYLMALIC-ACID; ChEBI 58816

Formed in:
- H2O + Acetyl-CoA + 4-methylthio 2-oxobutyrate <=> CoA + H+ + 2-(2'-Methylthio)ethylmalate (rxn14004, EC 2.3.3.-)
- Acetyl-CoA + 4-methylthio 2-oxobutyrate => CoA + 2-(2'-Methylthio)ethylmalate (rxn30806)
Consumed in:
- 2-(2'-Methylthio)ethylmalate <=> 3-(2'-Methylthio)ethylmalate (rxn13975, EC 5.4.4.-)
- 2-(2'-Methylthio)ethylmalate <=> H2O + 2-[(2'-methylsulfanyl)ethyl]maleate (rxn46433)